Exchange and demand reactions in Natronomonas pharaonis
Subsystem of OptFlux repository model iOG654, a genome-scale metabolic model of Natronomonas pharaonis. It holds 88 reactions.

Boundary reactions, extracellular, both ways: Phosphonate (E); Glycolaldehyde (E); Hypoxanthine (E); Arsenite (E); Uridine (E); Inosine (E); Guanine (E); Uracil (E); Adenine (E); Pantothenate (E); Ferrichrome (E); Vitamin B12 (E); Adenosine-GDP-Cobinamide (E); 3-Phospho-D-Glycerate (E); Betaine (E); Formate (E); Oxalate (E); Cytosine (E); Thymine (E); L-Tyrosine (E); H2O (E); L-Asparagine (E); L-Isoleucine (E); Iron (E); CO2 (E); Oxygen (E); L-Cysteine (E); L-Proline (E); L-Glutamine (E); L-Glutamate (E); L-Alanine (E); L-Serine (E); Orthophosphate (E); Nitrate (E); L-Threonine (E); L-Aspartate (E); L-Tryptophan (E); Sulfate (E); Glycine (E); L-Histidine (E); L-Arginine (E); L-Valine (E); L-Leucine (E); L-Methionine (E); L-Phenylalanine (E); L-Lysine (E); NH3 (E); Sodium (E); Biotin (E); Cobalt (E); Potassium (E); Folate (E); Thiamin (E); Hydrogen (E); Cobamide coenzyme (E); Cl- (E); D-Glucose (E); Succinate (E); Acetate (E); D-Galactose (E); L-Ornithine (E); Fumarate (E); (S)-Malate (E); Molybdenum (E); Pyruvate (E); Hexadecanoic acid (E); Glycerol (E); Glycerol 1-phosphate (E); (R)-Lactate (E); Magnesium (E); Zinc (E); Citrate (E); H+ (E); Copper (E); L-Citrulline (E); Cadmium (E); Manganese (E); Adenosine (E); Thymidine (E); Cytidine (E); Guanosine (E); D-Ribose (E); Deoxyadenosine (E); Deoxyuridine (E); Deoxycytidine (E); Deoxyguanosine (E).
Boundary reactions, intracellular, both ways: Photon; Biomass (OD ml).